# Nuclear export of mRNA
KEGG network element N01152, Homo sapiens
Type: Reference

## Definition
(mRNA(nuclear)+CBP+ALY+SR+TAP+p15) -- (NPC+GLE1+DDX19B) -> (mRNA(cytoplasmic),CBP,ALY,SR,TAP,p15)

## Steps
(1) (mRNA(nuclear)+CBP+ALY+SR+TAP+p15) (RNA+NCBP1+ALYREF+(SRSF3, SRSF7)+NXF1+(NXT1, NXT2)) is converted or moved to (mRNA(cytoplasmic),CBP,ALY,SR,TAP,p15) ((RNA, NCBP1, ALYREF, (SRSF3, SRSF7), NXF1, (NXT1, NXT2))) by (NPC+GLE1+DDX19B) ((SEH1L+NUP133+NUP107+NUP37+NUP160+NUP85+NUP43+NUP62+NUP58+NUP54+NUP93+NUP205+NUP188+NUP155+NUP35+NUP210+NDC1+POM121+NUP214+NUP88+RANBP2)+GLE1+DDX19B).

## Metabolites
* RNA (C00046)
* RNA (C00046)

## Genes
* NCBP1; nuclear cap binding protein subunit 1 (GeneID 4686)
* ALYREF; Aly/REF export factor (GeneID 10189)
* SRSF3; serine and arginine rich splicing factor 3 (GeneID 6428)
* SRSF7; serine and arginine rich splicing factor 7 (GeneID 6432)
* NXF1; nuclear RNA export factor 1 (GeneID 10482)
* NXT1; nuclear transport factor 2 like export factor 1 (GeneID 29107)
* NXT2; nuclear transport factor 2 like export factor 2 (GeneID 55916)
* SEH1L; SEH1 like nucleoporin (GeneID 81929)
* NUP133; nucleoporin 133 (GeneID 55746)
* NUP107; nucleoporin 107 (GeneID 57122)
* NUP37; nucleoporin 37 (GeneID 79023)
* NUP160; nucleoporin 160 (GeneID 23279)
* NUP85; nucleoporin 85 (GeneID 79902)
* NUP43; nucleoporin 43 (GeneID 348995)
* NUP62; nucleoporin 62 (GeneID 23636)
* NUP58; nucleoporin 58 (GeneID 9818)
* NUP54; nucleoporin 54 (GeneID 53371)
* NUP93; nucleoporin 93 (GeneID 9688)
* NUP205; nucleoporin 205 (GeneID 23165)
* NUP188; nucleoporin 188 (GeneID 23511)
* NUP155; nucleoporin 155 (GeneID 9631)
* NUP35; nucleoporin 35 (GeneID 129401)
* NUP210; nucleoporin 210 (GeneID 23225)
* NDC1; NDC1 transmembrane nucleoporin (GeneID 55706)
* POM121; POM121 transmembrane nucleoporin (GeneID 9883)
* NUP214; nucleoporin 214 (GeneID 8021)
* NUP88; nucleoporin 88 (GeneID 4927)
* RANBP2; RAN binding protein 2 (GeneID 5903)
* GLE1; GLE1 RNA export mediator (GeneID 2733)
* DDX19B; DEAD-box helicase 19B (GeneID 11269)

## Network maps
* Amyotrophic lateral sclerosis (nt06464)

## Pathways
* Nucleocytoplasmic transport (hsa03013)

## References
* Kohler A and Hurt E. Exporting RNA from the nucleus to the cytoplasm. Nat Rev Mol Cell Biol 8:761-73 (2007) doi:10.1038/nrm2255
* Erkmann JA and Kutay U. Nuclear export of mRNA: from the site of transcription to the cytoplasm. Exp Cell Res 296:12-20 (2004) doi:10.1016/j.yexcr.2004.03.015
* Schwartz TU. The Structure Inventory of the Nuclear Pore Complex. J Mol Biol 428:1986-2000 (2016) doi:10.1016/j.jmb.2016.03.015
* Stewart M. Nuclear export of mRNA. Trends Biochem Sci 35:609-17 (2010) doi:10.1016/j.tibs.2010.07.001
